Reaction: 6-deoxy-6-sulphofructose (MNXM1094118) + ATP (MNXM3) = 6-deoxy-6-sulphofructose 1-phosphate (MNXM1094119) + ADP (MNXM40333)
Not balanced or not checked.
Compounds:
- 6-deoxy-6-sulphofructose (MNXM1094118; biggM:sf)
- ATP (MNXM3; chebi:30616), C10H12N5O13P3, charge -4, SMILES NC1=NC=NC2=C1N=CN2[C@@H]1O[C@H](COP(=O)([O-])OP(=O)([O-])OP(=O)([O-])[O-])[C@@H](O)[C@H]1O
- 6-deoxy-6-sulphofructose 1-phosphate (MNXM1094119; biggM:sfp)
- ADP (MNXM40333; chebi:456216), C10H12N5O10P2, charge -3, SMILES NC1=NC=NC2=C1N=CN2[C@@H]1O[C@H](COP(=O)([O-])OP(=O)([O-])[O-])[C@@H](O)[C@H]1O

The same reaction in each source database:
- BiGG: ADP C10H12N5O10P2 + H+ + 6-deoxy-6-sulphofructose 1-phosphate = ATP C10H12N5O13P3 + 6-deoxy-6-sulphofructose

Names: 6-deoxy-6-sulfofructose kinase

Source identifiers: BiGG 6D6SFK
MetaNetX MNXR154084
